A KEGG ortholog group

## Functional classification
- KEGG Orthology (KO) > Brite Hierarchies > Protein families: genetic information processing > Chromosome and associated proteins
- Enzymes > 1. Oxidoreductases > 1.14  Acting on paired donors, with incorporation or reduction of molecular oxygen > 1.14.11  With 2-oxoglutarate as one donor, and incorporation of one atom of oxygen into each donor > 1.14.11.65  this ortholog
- Chromosome and associated proteins > Eukaryotic type > Histone modification proteins > Histone demethylases

This ortholog is [histone H3]-dimethyl-L-lysine9 demethylase.
KEGG ortholog K11445
Symbol: KDM7A, JHDM1D
EC: 1.14.11.65, 1.14.11.-

## Genes in model organisms
- Homo sapiens (human): KDM7A
- Mus musculus (house mouse): Kdm7a
- Rattus norvegicus (rat): Kdm7a
- Danio rerio (zebrafish): kdm7aa, kdm7ab

## Cross-references
- GO: 0032454

## References
- Tsukada Y et al. KDM7 is a dual demethylase for histone H3 Lys 9 and Lys 27 and functions in brain development. Genes Dev 24:432-7 (2010) doi:10.1101/gad.1864410
